KIAA1841: innate immunity interactions
Curated in InnateDB. Organism: Homo sapiens.

- Phosphorylation of KIAA1841 by SRPK1 (phosphorylation reaction; SRPK1 as enzyme, KIAA1841 as enzyme target). protein kinase assay, PMID 23602568